Protein lipoylation via endogenous pathway in Shewanella sediminis (strain HAW-EB3)

Class: Protein modification

Sub-pathway: protein N(6)-(lipoyl)lysine from octanoyl-[acyl-carrier-protein]
Step 1 of 2: Octanoyltransferase, gene lipB (Ssed_3491), UniProt A8FZ22, EC 2.3.1.181
  octanoyl-[ACP] + L-lysyl-[protein] = N(6)-octanoyl-L-lysyl-[protein] + holo-[ACP] + H(+) [RHEA:17665]
  Location: Cytoplasm
  Function: Catalyzes the transfer of endogenously produced octanoic acid from octanoyl-acyl-carrier-protein onto the lipoyl domains of lipoate-dependent enzymes. Lipoyl-ACP can also act as a substrate although octanoyl-ACP is likely to be the physiological substrate.
  Evidence for the pathway: by sequence model
Step 2 of 2: Lipoyl synthase, gene lipA (Ssed_3492), UniProt A8FZ23, EC 2.8.1.8
  [[Fe-S] cluster scaffold protein carrying a second [4Fe-4S](2+) cluster] + N(6)-octanoyl-L-lysyl-[protein] + 2 oxidized [2Fe-2S]-[ferredoxin] + 2 S-adenosyl-L-methionine + 4 H(+) = [[Fe-S] cluster scaffold protein] + N(6)-[(R)-dihydrolipoyl]-L-lysyl-[protein] + 4 Fe(3+) + 2 hydrogen sulfide + 2 5'-deoxyadenosine + 2 L-methionine + 2 reduced [2Fe-2S]-[ferredoxin] [RHEA:16585]
  Cofactors: [4Fe-4S] cluster
  Location: Cytoplasm
  Function: Catalyzes the radical-mediated insertion of two sulfur atoms into the C-6 and C-8 positions of the octanoyl moiety bound to the lipoyl domains of lipoate-dependent enzymes, thereby converting the octanoylated domains into lipoylated derivatives.
  Evidence for the pathway: by sequence model
